Reaction: Diacylglycerol(plasmodium,C18:1,C18:2) (MNXM1092776) + (9Z,12Z)-octadecadienoyl-CoA (MNXM735506) = 1-(9Z-octadecenoyl)-2,3-di-(9Z,12Z-octadecadienoyl)-sn-glycerol (MNXM1094241) + CoA (MNXM727276)
Not balanced or not checked.

The same reaction in each source database:
- BiGG: Coenzyme A + 1-(9Z-octadecenoyl)-2,3-di-(9Z,12Z-octadecadienoyl)-sn-glycerol = Linoleic coenzyme A + Diacylglycerol(plasmodium,C18:1,C18:2)

Names: Diacylglycerolacyltransferase

Source identifiers: BiGG DGATpf_18_1_18_2_lnlccoa
MetaNetX MNXR155746
